Pathway figure: Mechanical stress-activated immune response genes via Sirtuin 1 expression in human periodontal ligament cells.
Paper: Mechanical stress-activated immune response genes via Sirtuin 1 expression in human periodontal ligament cells. S-I Lee, et al. Clin Exp Immunol. 2012 Apr;168(1):113-124. PMC3390502, F8
Automatic matches of the figure's words to Homo sapiens gene names (unchecked): HLA-DRB1, SIRT1, IL1B, CCL20, TLR2

Caption: Schematic diagram illustrating the activation of immune genes [human β-defensin (hBD)-2, hBD-3, Toll-like receptor (TLR)-2 and TLR-4], cytokines, and chemokines [tumour necrosis factor (TNF)-α, interleukin (IL)-1β, IL-8 and monocyte chemoattractant protein (CCL)-20] via the Sirtuin 1 (SIRT1) pathway triggered by exposure to mechanical stress (MS) in periodontal ligament (PDL) cells.
